Maltose/maltodextrin import ATP-binding protein MalK (malK, b4035, UniProt P68187)

Organism: Escherichia coli K-12 MG1655
EC: 7.5.2.1
Location: Cell inner membrane; Peripheral membrane protein
General function: Involved in nucleotide binding
Specific function: Part of the ABC transporter complex MalEFGK involved in maltose/maltodextrin import. Responsible for energy coupling to the transport system

Reactions
ADP + Phosphate + 4 Hydrogen ion + Heme + Nickel(2+) + Iron chelate + Taurine + Molybdate + Magnesium + Fe3+ + Potassium + Polyamine + vitamin B12 + Sulfate + glycerol-3-phosphate + Phosphonate + D-Maltose <=> Adenosine triphosphate + 3 Hydrogen ion + Water (R00086; PMID 21988831)
Maltotetraose + Adenosine triphosphate + Water => Maltotetraose + Phosphate + Hydrogen ion + Adenosine diphosphate + ADP
Maltotriose + Adenosine triphosphate + Water => Adenosine diphosphate + Phosphate + Hydrogen ion + Maltotriose + ADP
D-Maltose + Adenosine triphosphate + Water => D-Maltose + Phosphate + Hydrogen ion + Adenosine diphosphate + ADP

Metabolites
1,4-alpha-D-glucan; Adenosine triphosphate; ADP; D-Maltose; Hydrogen ion; Inorganic phosphate; Maltohexaose; Maltopentaose; Maltotetraose; Maltotriose; Phosphate; Water

Gene Ontology
Component: ATP-binding cassette (ABC) transporter complex; cell part; macromolecular complex; membrane; protein complex
Function: adenyl nucleotide binding; adenyl ribonucleotide binding; alpha-glucoside transmembrane transporter activity; ATP binding; ATPase activity; binding; carbohydrate transmembrane transporter activity; catalytic activity; glucoside transmembrane transporter activity; hydrolase activity; hydrolase activity, acting on acid anhydrides; hydrolase activity, acting on acid anhydrides, catalyzing transmembrane movement of substances; hydrolase activity, acting on acid anhydrides, in phosphorus-containing anhydrides; maltose transmembrane transporter activity; maltose-transporting ATPase activity; nucleoside binding; nucleoside-triphosphatase activity; nucleotide binding; purine nucleoside binding; pyrophosphatase activity; substrate-specific transmembrane transporter activity; sugar transmembrane transporter activity; transmembrane transporter activity; transporter activity
Process: alpha-glucoside transport; carbohydrate transport; establishment of localization; glucoside transport; maltose transport; transport

References
PMID 6283312, PMID 8265357, PMID 9278503, PMID 11709552, PMID 9529892, PMID 14527411, PMID 2674653, PMID 2155217, PMID 2026607, PMID 2250006, PMID 6296778, PMID 16738553, PMID 10809785, PMID 2007546, PMID 9214624, PMID 9822819, PMID 16079137